Relations of Homo sapiens KMT5A in PhosphoSitePlus, through Pathway Commons

KMT5A has its phosphorylation controlled by CDK1 [PMID 18669648, 20068231, 20966048, 23186163, 23312004, 23749302 and 1 more].